An enzyme

## Reaction
  (S)-8-oxocitronellyl enol = (+)-cis,cis-nepetalactol

## Reactions in KEGG
  (S)-8-Oxocitronellyl enol <=> (+)-cis,cis-Nepetalactol (R12521)

## Substrates
  (S)-8-oxocitronellyl enol

## Products
  (+)-cis,cis-nepetalactol

This enzyme is (+)-cis,cis-nepetalactol synthase.
EC 5.5.1.35
Class: Isomerases > Intramolecular lyases > Intramolecular lyases (only sub-subclass identified to date)
Systematic name: (S)-8-oxocitronellyl enol cyclase [(+)-cis,cis-nepetalactol-forming]
Also called: NEPS3 (gene name)

## Comment
  The enzyme, characterized from the plant Nepeta mussinii, binds an NAD+ cofactor. The product is a precursor of (+)-cis,cis-nepetalactone, one of the stereoisomers responsible for the psychoactive effects catnip has on cats.

## Orthologs
  (+)-cis,cis-nepetalactol synthase (NEPS3, K01861)

## History
  EC 5.5.1.35 created 2019

## References
  Lichman BR et al. Uncoupled activation and cyclization in catmint reductive terpenoid biosynthesis. Nat Chem Biol 15:71-79 (2019) PMID:30531909
  Lichman BR et al. Biocatalytic Strategies towards [4+2] Cycloadditions. Chemistry 25:6864-6877 (2019) PMID:30664302
